Pathway figure: Multiple biological functions of ALA
Paper: Advances in α-Lipoic Acid for Disease Prevention: Mechanisms and Therapeutic Insights. Yonglian Wang, et al. Molecules. 2025 May;30(9). PMC12073493, F2
Text mining of the figure suggests these Homo sapiens genes: FOS, FOSB, JUN, JUNB, JUND, MAPK8, MAPK9, MAPK10, NFKB1, GABPA, NFE2L2, TNF, IL6, CD2, AGO2

Caption: Multiple biological functions of ALA. ALA exerts antioxidant effects by scavenging reactive species, including •NO, •O2−, and •OH. It also inhibits inflammation by modulating the JNK/AP-1, NF-κB, and NRF2 pathways, which reduce the expression of inflammatory factors, such as TNF-α, IL-6, IL-1β, and INF-γ. Additionally, ALA can regenerate other antioxidants, including vitamin C, vitamin E, and coenzyme Q10. As a metal chelator, ALA binds to metal ions (Fe2+, Zn2+, Cu2+, Mn2+, Pb2+, and Cd2+)
